Protoporphyrin-IX biosynthesis in Helicobacter hepaticus (strain ATCC 51449 / 3B1)

Class: Porphyrin-containing compound metabolism

Sub-pathway: 5-aminolevulinate from L-glutamyl-tRNA(Glu)
Step 1 of 2: Glutamyl-tRNA reductase, gene hemA (HH_1725), UniProt Q7VFF1, EC 1.2.1.70
  (S)-4-amino-5-oxopentanoate + tRNA(Glu) + NADP(+) = L-glutamyl-tRNA(Glu) + NADPH + H(+) [RHEA:12344]
  Evidence for the pathway: by sequence model
Step 2 of 2: Glutamate-1-semialdehyde 2,1-aminomutase, gene hemL (HH_0964), UniProt Q7VHK3, EC 5.4.3.8
  (S)-4-amino-5-oxopentanoate = 5-aminolevulinate [RHEA:14265]
  Cofactors: pyridoxal 5'-phosphate
  Location: Cytoplasm
  Evidence for the pathway: by sequence model

Sub-pathway: coproporphyrinogen-III from 5-aminolevulinate
Step 2 of 4: Porphobilinogen deaminase, gene hemC (HH_1727), UniProt Q7VFE9, EC 2.5.1.61
  4 porphobilinogen + H2O = hydroxymethylbilane + 4 NH4(+) [RHEA:13185]
  Cofactors: dipyrromethane
  Evidence for the pathway: by sequence model
Step 4 of 4: Uroporphyrinogen decarboxylase, gene hemE (HH_1873), UniProt Q7VF06, EC 4.1.1.37
  uroporphyrinogen III + 4 H(+) = coproporphyrinogen III + 4 CO2 [RHEA:19865]
  Location: Cytoplasm
  Function: Catalyzes the decarboxylation of four acetate groups of uroporphyrinogen-III to yield coproporphyrinogen-III.
  Evidence for the pathway: by sequence model
